hsa-miR-3652
Homo sapiens, miRTarBase

Content: experimentally tested microRNA to target interactions; genes are those of the organism named

Weak evidence from HITS-CLIP, PMID 19536157 (6):
IL7R, SLC2A8, SPECC1, TMEM184A, ZNF24, CUBN

Weak evidence from HITS-CLIP, PMID 21572407 (14):
ACTR5, ANKRD36, COL13A1, DNAJB13, FANCC, GPR155, MAFF, MED29, PNPT1, RNF216, RRP36, ST3GAL1, THAP6, XPO5

Weak evidence from HITS-CLIP, PMID 22927820 (1):
ACOT9

Weak evidence from HITS-CLIP, PMID 23313552 (13):
- MRPS25 (mitochondrial ribosomal protein S25)
- ALDH6A1 (aldehyde dehydrogenase 6 family member A1)
- KIAA1143 (KIAA1143)
- SLC68A1 (solute carrier family 68 member 1)
- PRKCA (protein kinase C alpha)
- PHLDA2 (pleckstrin homology like domain family A member 2)
- NAP1L4 (nucleosome assembly protein 1 like 4)
- SLC26A2 (solute carrier family 26 member 2)
- ADAM17 (ADAM metallopeptidase domain 17)
- LYRM4 (LYR motif containing 4)
- PCSK6 (proprotein convertase subtilisin/kexin type 6)
- KCNA7 (potassium voltage-gated channel subfamily A member 7)
- C3orf62 (chromosome 3 open reading frame 62)

Weak evidence from HITS-CLIP, PMID 23706177 (2):
FLG2 SAR1A

Weak evidence from HITS-CLIP, PMID 23824327 (186):
ABCA6, ACP6, ADCY2, ADM2, AGAP9, AKR7L, ALG14, ANKRD9, ARHGEF5, ARIH2OS, ARL17B, ARSK, BAMBI, BMERB1, BMS1, BROX, C10orf67, CCDC142, CCR6, CCS, CDK4, CENPM, CEP135, CHDH, CINP,
CNDP1, CYB5D1, CYP20A1, DCAF7, DGKE, DNPEP, DPY19L4, DUSP18, ELK1, ESF1, ESYT2, F2, F2RL1, FADS6, FAM217B, FIG4, FLYWCH2, FMN1, GDE1, GK5, GMEB1, GP2, HACD4, HEYL, HLA-E,
HS3ST1, IBA57, IFNAR1, IL2RA, INMT, INO80, IYD, JPH2, KAT7, KDELR1, LACTB, LILRA2, LIMS1, LIN52, LRAT, LRCH3, LRRC3C, MAGI3, MAP4K2, MAPK1, MASTL, MAVS, MCM8, MEAF6, MED18,
METTL27, MKLN1, MOGAT1, MPLKIP, MRI1, MSH5, MTAP, MTO1, MYCBP, MYH11, NAA50, NAGK, NARS1, NCBP3, NFE2L1, NFX1, NIP7, NKAP, NKPD1, NOM1, OLA1, OMD, OPTN, ORAI2, PDP2,
PEX2, PGBD4, PGBD5, PIGG, PLAAT3, PLEKHM3, PLEKHS1, PLIN3, PLXDC2, POGLUT3, POLR2D, POU2F3, PRR23A, PSMB5, PTCD3, PTDSS2, PTGIS, PTGR2, PXMP4, QPRT, RAB10, RAB11FIP1, RBM23, RFC2, RGS9BP,
RNF157, RNF170, RNF19B, ROMO1, RPS15A, RPS6KA5, SBNO1, SEC23B, SF3A1, SGO1, SIK2, SLC16A10, SLC16A5, SLC1A5, SLC25A33, SLC35E1, SLC35E2B, SLC35E3, SLC38A9, SLC60A2, SMG1, SMTNL2, SNTB2, SPIB, SSTR2,
STXBP2, SYNPO2L, TAF1, TAS2R5, TASL, TCF23, TDRD1, TECPR1, TEP1, TERF2, THAP2, TIAL1, TIGD6, TIMM8A, TLCD4, TMCO1, TMEM250, TMEM40, TSHZ2, ULBP3, UNC13A, WDR17, WDR31, XIAP, XKR4,
YME1L1, ZBTB8A, ZNF281, ZNF284, ZNF551, ZNF573, ZNF655, ZNF74, ZNF786, ZNF841, ZYG11B

Weak evidence from HITS-CLIP, PMID 24906430 (12):
- ABL2 (ABL proto-oncogene 2, non-receptor tyrosine kinase)
- ANG (angiogenin)
- BTN3A2 (butyrophilin subfamily 3 member A2)
- CRISPLD2 (cysteine rich secretory protein LCCL domain containing 2)
- HEBP2 (heme binding protein 2)
- IDS (iduronate 2-sulfatase)
- PHLDA3 (pleckstrin homology like domain family A member 3)
- POM121L7P (POM121 transmembrane nucleoporin like 7 pseudogene)
- RHBDL2 (rhomboid like 2)
- SNX22 (sorting nexin 22)
- SYAP1 (synapse associated protein 1)
- ZFP14 (ZFP14 zinc finger protein)

Weak evidence from HITS-CLIP, PMID 27418678 (16):
TTLL12, MAGT1, METTL2B, ZNF417, PIGX, CALCOCO2, ABI2, UBE2G2, ZC3H15, POFUT4, CRPPA, SMAGP, PTPN2, GFPT1, FAM9B, LUC7L

Weak evidence from HITS-CLIP, PMID 28735896 (2):
- MAN2B2 (mannosidase alpha class 2B member 2)
- MMP17 (matrix metallopeptidase 17)

Weak evidence from PAR-CLIP, PMID 20371350 (8):
DNAJC10, HM13, L2HGDH, LINC02907, MKI67, ORC6, SAMD4B, UBN2

Weak evidence from PAR-CLIP, PMID 21572407 (4):
AP1S1, ERC1, PRELID1, RBM43

Weak evidence from PAR-CLIP, PMID 22012620 (8):
- YWHAB (tyrosine 3-monooxygenase/tryptophan 5-monooxygenase activation protein beta)
- TIMM29 (translocase of inner mitochondrial membrane 29)
- SLC4A1 (solute carrier family 4 member 1 (Diego blood group))
- YIPF4 (Yip1 domain family member 4)
- ABCF1 (ATP binding cassette subfamily F member 1)
- HSPA4L (heat shock protein family A (Hsp70) member 4 like)
- PARVB (parvin beta)
- SNX3 (sorting nexin 3)

Weak evidence from PAR-CLIP, PMID 22100165 (2):
- AKAP1 (A-kinase anchoring protein 1)
- TFPI (tissue factor pathway inhibitor)

Weak evidence from PAR-CLIP, PMID 22291592 (3):
PRMT3, GJA5, ZBED3

Weak evidence from PAR-CLIP, PMID 23446348 (14):
BIRC5 CEP89 COPA DNAJB9 EDEM3 FBXO27 GTF2F1 MCAM PYCARD RTL8A SEPTIN14 THOC5 TOMM70 TRAM2

Weak evidence from PAR-CLIP, PMID 23592263 (18):
- ADAR (adenosine deaminase RNA specific)
- CD3E (CD3 epsilon subunit of T-cell receptor complex)
- FBXO40 (F-box protein 40)
- FHL2 (four and a half LIM domains 2)
- HMOX1 (heme oxygenase 1)
- ILK (integrin linked kinase)
- MAP3K9 (mitogen-activated protein kinase kinase kinase 9)
- OSBPL10 (oxysterol binding protein like 10)
- PIGO (phosphatidylinositol glycan anchor biosynthesis class O)
- PODXL (podocalyxin like)
- PPP1R11 (protein phosphatase 1 regulatory inhibitor subunit 11)
- PTEN (phosphatase and tensin homolog)
- RAB5B (RAB5B, member RAS oncogene family)
- REL (REL proto-oncogene, NF-kB subunit)
- RPS14 (ribosomal protein S14)
- SMOX (spermine oxidase)
- SUPT16H (SPT16 homolog, facilitates chromatin remodeling subunit)
- VPS37C (VPS37C subunit of ESCRT-I)

Weak evidence from PAR-CLIP, PMID 24398324 (6):
- ORC4 (origin recognition complex subunit 4)
- UTP4 (UTP4 small subunit processome component)
- ZNF485 (zinc finger protein 485)
- AP3B2 (adaptor related protein complex 3 subunit beta 2)
- SLC2A1 (solute carrier family 2 member 1)
- MAPK8IP3 (mitogen-activated protein kinase 8 interacting protein 3)

Weak evidence from PAR-CLIP, PMID 26701625 (22):
- MAP2K7 (mitogen-activated protein kinase kinase 7)
- ARHGDIA (Rho GDP dissociation inhibitor alpha)
- NFIC (nuclear factor I C)
- KDM6B (lysine demethylase 6B)
- GTF3C1 (general transcription factor IIIC subunit 1)
- ECE1 (endothelin converting enzyme 1)
- PPP1R9B (protein phosphatase 1 regulatory subunit 9B)
- CENPO (centromere protein O)
- FBXL19 (F-box and leucine rich repeat protein 19)
- BCL2L1 (BCL2 like 1)
- INTS3 (integrator complex subunit 3)
- PABPN1 (poly(A) binding protein nuclear 1)
- FSCN1 (fascin actin-bundling protein 1)
- AKT1S1 (AKT1 substrate 1)
- CELF1 (CUGBP Elav-like family member 1)
- XPC (XPC complex subunit, DNA damage recognition and repair factor)
- POLR2E (RNA polymerase II, I and III subunit E)
- CBX8 (chromobox 8)
- SCAMP4 (secretory carrier membrane protein 4)
- GAN (gigaxonin)
- LMNB2 (lamin B2)
- PKM (pyruvate kinase M1/2)

Weak evidence from PAR-CLIP, PMID 27292025 (60):
- ORC1 (origin recognition complex subunit 1)
- NDUFS1 (NADH:ubiquinone oxidoreductase core subunit S1)
- UROS (uroporphyrinogen III synthase)
- AGO3 (argonaute RISC catalytic component 3)
- LYN (LYN proto-oncogene, Src family tyrosine kinase)
- MSRB1 (methionine sulfoxide reductase B1)
- FFAR1 (free fatty acid receptor 1)
- KRI1 (KRI1 homolog)
- NUDT3 (nudix hydrolase 3)
- GRSF1 (G-rich RNA sequence binding factor 1)
- SMYD4 (SET and MYND domain containing 4)
- GPR161 (G protein-coupled receptor 161)
- GALNT6 (polypeptide N-acetylgalactosaminyltransferase 6)
- PIK3R2 (phosphoinositide-3-kinase regulatory subunit 2)
- CCDC170 (coiled-coil domain containing 170)
- BORCS7 (BLOC-1 related complex subunit 7)
- ZNF106 (zinc finger protein 106)
- MGAT1 (alpha-1,3-mannosyl-glycoprotein 2-beta-N-acetylglucosaminyltransferase)
- DBT (dihydrolipoamide branched chain transacylase E2)
- COQ7 (coenzyme Q7, hydroxylase)
- AS3MT (arsenite methyltransferase)
- MPRIP (myosin phosphatase Rho interacting protein)
- APOBEC3A (apolipoprotein B mRNA editing enzyme catalytic subunit 3A)
- KLHL7 (kelch like family member 7)
- VWC2 (von Willebrand factor C domain containing 2)
- ZNF154 (zinc finger protein 154)
- TIMM50 (translocase of inner mitochondrial membrane 50)
- PGCKA1 (PDCD10 and GCKIII kinases associated 1)
- ZNF226 (zinc finger protein 226)
- AK3 (adenylate kinase 3)
- NKD1 (NKD inhibitor of Wnt signaling pathway 1)
- ZNF347 (zinc finger protein 347)
- SLC12A7 (solute carrier family 12 member 7)
- NOL10 (nucleolar protein 10)
- NAA10 (N-alpha-acetyltransferase 10, NatA catalytic subunit)
- SIGLEC6 (sialic acid binding Ig like lectin 6)
- ZNF320 (zinc finger protein 320)
- EMC3 (ER membrane protein complex subunit 3)
- ITGA3 (integrin subunit alpha 3)
- ZNF713 (zinc finger protein 713)
- ZNF34 (zinc finger protein 34)
- ARSA (arylsulfatase A)
- DCAF16 (DDB1 and CUL4 associated factor 16)
- RACGAP1 (Rac GTPase activating protein 1)
- PRPF38A (pre-mRNA processing factor 38A)
- GPSM2 (G protein signaling modulator 2)
- SEC14L4 (SEC14 like lipid binding 4)
- QSOX1 (quiescin sulfhydryl oxidase 1)
- TUBD1 (tubulin delta 1)
- GPR75 (G protein-coupled receptor 75)
- CISD2 (CDGSH iron sulfur domain 2)
- TFDP2 (transcription factor Dp-2)
- EEF2K (eukaryotic elongation factor 2 kinase)
- POLD4 (DNA polymerase delta 4, accessory subunit)
- MAPKAPK5 (MAPK activated protein kinase 5)
- HEATR5A (HEAT repeat containing 5A)
- MLXIP (MLX interacting protein)
- MREG (melanoregulin)
- NEURL1 (neuralized E3 ubiquitin protein ligase 1)
- MIMS2 (mitochondrial inner membrane structural 2)
